MNXR156997: Exchange of 1-Hexadecenoylglycerophosphoethanolamine (C16:1 Pe, Delta 9)

Reaction: 1-Hexadecenoylglycerophosphoethanolamine (C16:1 Pe, Delta 9) [side 1] = 1-Hexadecenoylglycerophosphoethanolamine (C16:1 Pe, Delta 9) [side 2]
Mass and charge balanced. Transport between compartments.
Compounds:
- 1-Hexadecenoylglycerophosphoethanolamine (C16:1 Pe, Delta 9) (MNXM744823; biggM:pe161_hs), C21H42NO7P, charge 0, SMILES CCCCCC/C=C/CCCCCCCC(=O)OCC(O)COP(=O)(O)OCCN

The same reaction in each source database:
- BiGG EX_pe161_hs_e (Exchange of 1-Hexadecenoylglycerophosphoethanolamine (C16:1 Pe, Delta 9)): 1-Hexadecenoylglycerophosphoethanolamine (C16:1 Pe, Delta 9) [model boundary] = 1-Hexadecenoylglycerophosphoethanolamine (C16:1 Pe, Delta 9) [extracellular]
- BiGG PE161_HSt1e (Transport of 1-Hexadecenoylglycerophosphoethanolamine (C16:1 Pe, Delta 9), Vescicular): 1-Hexadecenoylglycerophosphoethanolamine (C16:1 Pe, Delta 9) [cytosol] = 1-Hexadecenoylglycerophosphoethanolamine (C16:1 Pe, Delta 9) [extracellular]
